Organism: Nitratidesulfovibrio vulgaris (strain ATCC 29579 / DSM 644 / CCUG 34227 / NCIMB 8303 / VKM B-1760 / Hildenborough) (Desulfovibrio vulgaris)

Sub-pathway: UMP from uracil
Step 1 of 1: Uracil phosphoribosyltransferase, gene upp (DVU_1025), UniProt Q72DA4, EC 2.4.2.9
  UMP + diphosphate = 5-phospho-alpha-D-ribose 1-diphosphate + uracil [RHEA:13017]
  Cofactors: Mg(2+)
  Regulation: Allosterically activated by GTP.
  Function: Catalyzes the conversion of uracil and 5-phospho-alpha-D-ribose 1-diphosphate (PRPP) to UMP and diphosphate.
  Evidence for the pathway: by sequence model

Pathway: UMP biosynthesis via salvage pathway (pyrimidine metabolism) in Nitratidesulfovibrio vulgaris (strain ATCC 29579 / DSM 644 / CCUG 34227 / NCIMB 8303 / VKM B-1760 / Hildenborough) (Desulfovibrio vulgaris).
